RHEA:20221: formate--tetrahydrofolate ligase (part 1 of 2)

Enzyme classification: EC 6.3.4.3, formate--tetrahydrofolate ligase
Equation: (6S)-5,6,7,8-tetrahydrofolate + formate + ATP = (6R)-10-formyltetrahydrofolate + ADP + phosphate
Left side:
- (6S)-5,6,7,8-tetrahydrofolate [(6S)-5,6,7,8-tetrahydrofolate(2−)]: CHEBI:57453; formula C19H21N7O6, charge -2; SMILES Nc1nc2c(c(=O)[nH]1)N[C@@H](CNc1ccc(C(=O)N[C@@H](CCC(=O)[O-])C(=O)[O-])cc1)CN2
- formate: CHEBI:15740; formula CHO2, charge -1; SMILES O=C[O-]
- ATP [ATP(4−)]: CHEBI:30616; formula C10H12N5O13P3, charge -4; SMILES Nc1ncnc2c1ncn2[C@@H]1O[C@H](COP(=O)([O-])OP(=O)([O-])OP(=O)([O-])[O-])[C@@H](O)[C@H]1O
Right side:
- (6R)-10-formyltetrahydrofolate [(6R)-10-formyltetrahydrofolate(2−)]: CHEBI:195366; formula C20H21N7O7, charge -2; SMILES Nc1nc2c(c(=O)[nH]1)N[C@@H](CN(C=O)c1ccc(C(=O)N[C@@H](CCC(=O)[O-])C(=O)[O-])cc1)CN2
- ADP [ADP(3−)]: CHEBI:456216; formula C10H12N5O10P2, charge -3; SMILES Nc1ncnc2c1ncn2[C@@H]1O[C@H](COP(=O)([O-])OP(=O)([O-])[O-])[C@@H](O)[C@H]1O
- phosphate [hydrogenphosphate]: CHEBI:43474; formula HO4P, charge -2; SMILES O=P([O-])([O-])O
Reaction SMILES (left to right): NC1=NC2=C(N[C@@H](CNC3=CC=C(C(=O)N[C@@H](CCC(=O)[O-])C(=O)[O-])C=C3)CN2)C(=O)N1.[H]C(=O)[O-].NC1=NC=NC2=C1N=CN2[C@@H]1O[C@H](COP(=O)([O-])OP(=O)([O-])OP(=O)([O-])[O-])[C@@H](O)[C@H]1O>>[H]C(=O)N(C[C@H]1CNC2=C(N1)C(=O)NC(N)=N2)C1=CC=C(C(=O)N[C@@H](CCC(=O)[O-])C(=O)[O-])C=C1.NC1=NC=NC2=C1N=CN2[C@@H]1O[C@H](COP(=O)([O-])OP(=O)([O-])[O-])[C@@H](O)[C@H]1O.O=P([O-])([O-])O
Status: approved, chemically balanced.
Gene Ontology function: GO:0004329 formate-tetrahydrofolate ligase activity
Cross-references: EcoCyc FORMATETHFLIG-RXN; MetaCyc FORMATETHFLIG-RXN; Reactome R-HSA-5696839.4; Reactome R-HSA-6801456.2; KEGG R00943

Enzymes curated in Swiss-Prot (313 proteins, 293 organisms):
- Homo sapiens (Human): MTHFD1, C-1-tetrahydrofolate synthase, cytoplasmic (P11586; experimental; PMID:18767138, PMID:1881876); MTHFD1L, Monofunctional C1-tetrahydrofolate synthase, mitochondrial (Q6UB35; physiological direction left-to-right; experimental; PMID:16171773)
- Methylorubrum extorquens (strain ATCC 14718 / DSM 1338 / JCM 2805 / NCIMB 9133 / AM1) (Methylobacterium extorquens): fhs, Formate--tetrahydrofolate ligase (Q83WS0; experimental; PMID:14645277)
- Mus musculus (Mouse): Mthfd1l, Monofunctional C1-tetrahydrofolate synthase, mitochondrial (Q3V3R1; physiological direction left-to-right; curator inference; PMID:15611115); Mthfd1, C-1-tetrahydrofolate synthase, cytoplasmic (Q922D8; experimental; PMID:15611115)
- Saccharomyces cerevisiae (strain ATCC 204508 / S288c) (Baker's yeast): ADE3, C-1-tetrahydrofolate synthase, cytoplasmic (P07245; physiological direction left-to-right and right-to-left; experimental; PMID:3514599, PMID:8464869); MIS1, C-1-tetrahydrofolate synthase, mitochondrial (P09440; physiological direction left-to-right and right-to-left; experimental; PMID:3528153)
- Acetivibrio thermocellus (strain ATCC 27405 / DSM 1237 / JCM 9322 / NBRC 103400 / NCIMB 10682 / NRRL B-4536 / VPI 7372) (Clostridium thermocellum): fhs, Formate--tetrahydrofolate ligase (A3DI22; by sequence model)
- Acholeplasma laidlawii (strain PG-8A): fhs, Formate--tetrahydrofolate ligase (A9NE95; by sequence model)
- Acidiphilium cryptum (strain JF-5): fhs, Formate--tetrahydrofolate ligase (A5G276; by sequence model)
- Actinobacillus pleuropneumoniae serotype 5b (strain L20): fhs, Formate--tetrahydrofolate ligase (A3MZI4; by sequence model)
- Actinobacillus pleuropneumoniae serotype 7 (strain AP76): fhs, Formate--tetrahydrofolate ligase (B3GX43; by sequence model)
- Aeromonas hydrophila subsp. hydrophila (strain ATCC 7966 / DSM 30187 / BCRC 13018 / CCUG 14551 / JCM 1027 / KCTC 2358 / NCIMB 9240 / NCTC 8049): fhs, Formate--tetrahydrofolate ligase (A0KIN9; by sequence model)
- Aeromonas salmonicida (strain A449): fhs, Formate--tetrahydrofolate ligase (A4SPE5; by sequence model)
- Agathobacter rectalis (strain ATCC 33656 / DSM 3377 / JCM 17463 / KCTC 5835 / VPI 0990) (Eubacterium rectale): fhs, Formate--tetrahydrofolate ligase (C4ZBG8; by sequence model)
- Aliivibrio fischeri (strain ATCC 700601 / ES114) (Vibrio fischeri): fhs, Formate--tetrahydrofolate ligase (Q5E3V8; by sequence model)
- Aliivibrio fischeri (strain MJ11) (Vibrio fischeri): fhs, Formate--tetrahydrofolate ligase (B5FG96; by sequence model)
- Aliivibrio salmonicida (strain LFI1238) (Vibrio salmonicida (strain LFI1238)): fhs, Formate--tetrahydrofolate ligase (B6EIJ9; by sequence model)
- Alkaliphilus oremlandii (strain OhILAs) (Clostridium oremlandii (strain OhILAs)): fhs, Formate--tetrahydrofolate ligase (A8MIN1; by sequence model)
- Arabidopsis thaliana (Mouse-ear cress): THFS, Formate--tetrahydrofolate ligase (Q9SPK5)
- Arthrobacter sp. (strain FB24): fhs, Formate--tetrahydrofolate ligase (A0JZ10; by sequence model)
- Bacillus anthracis: fhs, Formate--tetrahydrofolate ligase (Q81RE1; by sequence model)
- Bacillus anthracis (strain A0248): fhs, Formate--tetrahydrofolate ligase (C3P858; by sequence model)
- Bacillus anthracis (strain CDC 684 / NRRL 3495): fhs, Formate--tetrahydrofolate ligase (C3LKJ6; by sequence model)
- Bacillus cereus (strain 03BB102): fhs, Formate--tetrahydrofolate ligase (C1ES77; by sequence model)
- Bacillus cereus (strain AH187): fhs, Formate--tetrahydrofolate ligase (B7HP29; by sequence model)
- Bacillus cereus (strain AH820): fhs, Formate--tetrahydrofolate ligase (B7JLG8; by sequence model)
- Bacillus cereus (strain ATCC 10987 / NRS 248): fhs, Formate--tetrahydrofolate ligase (Q739F4; by sequence model)
- Bacillus cereus (strain ATCC 14579 / DSM 31 / CCUG 7414 / JCM 2152 / NBRC 15305 / NCIMB 9373 / NCTC 2599 / NRRL B-3711): fhs, Formate--tetrahydrofolate ligase (Q81E87; by sequence model)
- Bacillus cereus (strain G9842): fhs, Formate--tetrahydrofolate ligase (B7IUA4; by sequence model)
- Bacillus cereus (strain Q1): fhs, Formate--tetrahydrofolate ligase (B9IYP4; by sequence model)
- Bacillus cereus (strain ZK / E33L): fhs, Formate--tetrahydrofolate ligase (Q63C61; by sequence model)
- Bacillus licheniformis (strain ATCC 14580 / DSM 13 / JCM 2505 / CCUG 7422 / NBRC 12200 / NCIMB 9375 / NCTC 10341 / NRRL NRS-1264 / Gibson 46): fhs, Formate--tetrahydrofolate ligase (Q65IA6; by sequence model)
- Bacillus pumilus (strain SAFR-032): fhs, Formate--tetrahydrofolate ligase (A8FEC9; by sequence model)
- Bacillus thuringiensis (strain Al Hakam): fhs, Formate--tetrahydrofolate ligase (A0RD97; by sequence model)
- Bacillus thuringiensis subsp. konkukian (strain 97-27): fhs, Formate--tetrahydrofolate ligase (Q6HJK9; by sequence model)
- Bacteroides fragilis (strain ATCC 25285 / DSM 2151 / CCUG 4856 / JCM 11019 / LMG 10263 / NCTC 9343 / Onslow / VPI 2553 / EN-2): fhs, Formate--tetrahydrofolate ligase (Q5LD60; by sequence model)
- Bacteroides fragilis (strain YCH46): fhs, Formate--tetrahydrofolate ligase (Q64U80; by sequence model)
- Bacteroides thetaiotaomicron (strain ATCC 29148 / DSM 2079 / JCM 5827 / CCUG 10774 / NCTC 10582 / VPI-5482 / E50): fhs, Formate--tetrahydrofolate ligase (Q8A9S8; by sequence model)
- Bartonella tribocorum (strain DSM 28219 / CCUG 45778 / CIP 105476 / IBS 506): fhs, Formate--tetrahydrofolate ligase (A9IM41; by sequence model)
- Beijerinckia indica subsp. indica (strain ATCC 9039 / DSM 1715 / NCIMB 8712): fhs, Formate--tetrahydrofolate ligase (B2IC30; by sequence model)
- Bifidobacterium longum (strain NCC 2705): fhs, Formate--tetrahydrofolate ligase (Q8G700)
- Bos taurus (Bovine): MTHFD1L, Monofunctional C1-tetrahydrofolate synthase, mitochondrial (Q0VCR7; physiological direction left-to-right; by similarity)
- Brachyspira hyodysenteriae (strain ATCC 49526 / WA1): fhs, Formate--tetrahydrofolate ligase (C0QX38; by sequence model)
- Caldanaerobacter subterraneus subsp. tengcongensis (strain DSM 15242 / JCM 11007 / NBRC 100824 / MB4) (Thermoanaerobacter tengcongensis): fhs, Formate--tetrahydrofolate ligase (Q8R7L3; by sequence model)
- Caldicellulosiruptor bescii (strain ATCC BAA-1888 / DSM 6725 / KCTC 15123 / Z-1320) (Anaerocellum thermophilum): fhs, Formate--tetrahydrofolate ligase (B9MM59; by sequence model)
- Caldicellulosiruptor saccharolyticus (strain ATCC 43494 / DSM 8903 / Tp8T 6331): fhs, Formate--tetrahydrofolate ligase (A4XIU2; by sequence model)
- Campylobacter concisus (strain 13826): fhs, Formate--tetrahydrofolate ligase (A8Z6G1; by sequence model)
- Campylobacter curvus (strain 525.92): fhs, Formate--tetrahydrofolate ligase (A7GZZ0; by sequence model)
- Carboxydothermus hydrogenoformans (strain ATCC BAA-161 / DSM 6008 / Z-2901): fhs, Formate--tetrahydrofolate ligase (Q3A9K2; by sequence model)
- Cereibacter sphaeroides (strain ATCC 17023 / DSM 158 / JCM 6121 / CCUG 31486 / LMG 2827 / NBRC 12203 / NCIMB 8253 / ATH 2.4.1.) (Rhodobacter sphaeroides): fhs, Formate--tetrahydrofolate ligase (Q3J047; by sequence model)
- Cereibacter sphaeroides (strain ATCC 17025 / ATH 2.4.3) (Rhodobacter sphaeroides): fhs, Formate--tetrahydrofolate ligase (A4WQ11; by sequence model)
- Cereibacter sphaeroides (strain ATCC 17029 / ATH 2.4.9) (Rhodobacter sphaeroides): fhs, Formate--tetrahydrofolate ligase (A3PM52; by sequence model)
- Cereibacter sphaeroides (strain KD131 / KCTC 12085) (Rhodobacter sphaeroides): fhs, Formate--tetrahydrofolate ligase (B9KLK4; by sequence model)
- Chelativorans sp. (strain BNC1): fhs, Formate--tetrahydrofolate ligase (Q11G79; by sequence model)
- Chloroflexus aggregans (strain MD-66 / DSM 9485): fhs, Formate--tetrahydrofolate ligase (B8GC03; by sequence model)
- Chloroflexus aurantiacus (strain ATCC 29364 / DSM 637 / Y-400-fl): fhs, Formate--tetrahydrofolate ligase (B9LKW0; by sequence model)
- Chloroflexus aurantiacus (strain ATCC 29366 / DSM 635 / J-10-fl): fhs, Formate--tetrahydrofolate ligase (A9WIW3; by sequence model)
- Clostridioides difficile (strain 630) (Peptoclostridium difficile): fhs, Formate--tetrahydrofolate ligase (Q189R2; by sequence model)
- Clostridium acetobutylicum (strain ATCC 824 / DSM 792 / JCM 1419 / IAM 19013 / LMG 5710 / NBRC 13948 / NRRL B-527 / VKM B-1787 / 2291 / W): fhs, Formate--tetrahydrofolate ligase (Q97EB3; by sequence model)
- Clostridium acidurici (Gottschalkia acidurici): fhs, Formate--tetrahydrofolate ligase (P13419; by sequence model)
- Clostridium beijerinckii (strain ATCC 51743 / NCIMB 8052) (Clostridium acetobutylicum): fhs, Formate--tetrahydrofolate ligase (A6LPL1; by sequence model)
- Clostridium botulinum (strain 657 / Type Ba4): fhs, Formate--tetrahydrofolate ligase (C3KVU4; by sequence model)
- Clostridium botulinum (strain ATCC 19397 / Type A): fhs, Formate--tetrahydrofolate ligase (A7FZB0; by sequence model)
- Clostridium botulinum (strain Alaska E43 / Type E3): fhs, Formate--tetrahydrofolate ligase (B2UXU5; by sequence model)
- Clostridium botulinum (strain Eklund 17B / Type B): fhs, Formate--tetrahydrofolate ligase (B2TI29; by sequence model)
- Clostridium botulinum (strain Hall / ATCC 3502 / NCTC 13319 / Type A): fhs, Formate--tetrahydrofolate ligase (A5I7P9; by sequence model)
- Clostridium botulinum (strain Kyoto / Type A2): fhs, Formate--tetrahydrofolate ligase (C1FND0; by sequence model)
- Clostridium botulinum (strain Langeland / NCTC 10281 / Type F): fhs, Formate--tetrahydrofolate ligase (A7GJB8; by sequence model)
- Clostridium botulinum (strain Loch Maree / Type A3): fhs, Formate--tetrahydrofolate ligase (B1KTC6; by sequence model)
- Clostridium botulinum (strain Okra / Type B1): fhs, Formate--tetrahydrofolate ligase (B1IGY1; by sequence model)
- Clostridium cylindrosporum: fhs, Formate--tetrahydrofolate ligase (Q07064; by sequence model)
- Clostridium kluyveri (strain ATCC 8527 / DSM 555 / NBRC 12016 / NCIMB 10680 / K1): fhs, Formate--tetrahydrofolate ligase (A5N5B3; by sequence model)
- Clostridium kluyveri (strain NBRC 12016): fhs, Formate--tetrahydrofolate ligase (B9DYW1; by sequence model)
- Clostridium novyi (strain NT): fhs, Formate--tetrahydrofolate ligase (A0PXN0; by sequence model)
- Clostridium perfringens (strain 13 / Type A): fhs, Formate--tetrahydrofolate ligase (Q8XHL4; by sequence model)
- Clostridium perfringens (strain ATCC 13124 / DSM 756 / JCM 1290 / NCIMB 6125 / NCTC 8237 / Type A): fhs, Formate--tetrahydrofolate ligase (Q0TMI3; by sequence model)
- Clostridium perfringens (strain SM101 / Type A): fhs, Formate--tetrahydrofolate ligase (Q0SQ82; by sequence model)
- Clostridium tetani (strain Massachusetts / E88): fhs, Formate--tetrahydrofolate ligase (Q891R3; by sequence model)
- Corynebacterium diphtheriae (strain ATCC 700971 / NCTC 13129 / Biotype gravis): fhs, Formate--tetrahydrofolate ligase (Q6NH87; by sequence model)
- Corynebacterium jeikeium (strain K411): fhs, Formate--tetrahydrofolate ligase (Q4JVW2; by sequence model)
- Cutibacterium acnes (strain DSM 16379 / KPA171202) (Propionibacterium acnes): fhs, Formate--tetrahydrofolate ligase (Q6ABS5; by sequence model)
- Dehalococcoides mccartyi (strain ATCC BAA-2266 / KCTC 15142 / 195) (Dehalococcoides ethenogenes (strain 195)): fhs1, Formate--tetrahydrofolate ligase (Q3Z8K3; by sequence model)
- Dehalococcoides mccartyi (strain CBDB1): fhs, Formate--tetrahydrofolate ligase (Q3ZX40; by sequence model)
- Desulfatibacillum aliphaticivorans: fhs, Formate--tetrahydrofolate ligase (B8FGU7; by sequence model)
- Desulfitobacterium hafniense (strain Y51): fhs2, Formate--tetrahydrofolate ligase 2 (Q24ZZ8; by sequence model); fhs1, Formate--tetrahydrofolate ligase 1 (Q251P8; by sequence model)
- Desulforamulus reducens (strain ATCC BAA-1160 / DSM 100696 / MI-1) (Desulfotomaculum reducens): fhs, Formate--tetrahydrofolate ligase (A4J0S6; by sequence model)
- Desulforapulum autotrophicum (strain ATCC 43914 / DSM 3382 / VKM B-1955 / HRM2) (Desulfobacterium autotrophicum): fhs, Formate--tetrahydrofolate ligase (C0QAX9; by sequence model)
- Desulfosudis oleivorans (strain DSM 6200 / JCM 39069 / Hxd3) (Desulfococcus oleovorans): fhs, Formate--tetrahydrofolate ligase (A8ZZJ0; by sequence model)
- Desulfotalea psychrophila (strain LSv54 / DSM 12343): fhs, Formate--tetrahydrofolate ligase (Q6AL19; by sequence model)
- Desulfovibrio desulfuricans (strain ATCC 27774 / DSM 6949 / MB): fhs, Formate--tetrahydrofolate ligase (B8J0C2; by sequence model)
- Dinoroseobacter shibae (strain DSM 16493 / NCIMB 14021 / DFL 12): fhs, Formate--tetrahydrofolate ligase (A8LIR1; by sequence model)
- Drosophila melanogaster (Fruit fly): pug, C-1-tetrahydrofolate synthase, cytoplasmic (O96553; by similarity)
- Elusimicrobium minutum (strain Pei191): fhs, Formate--tetrahydrofolate ligase (B2KDK9; by sequence model)
- Enterococcus faecalis (strain ATCC 700802 / V583): fhs, Formate--tetrahydrofolate ligase (Q834D6; by sequence model)
- Fervidobacterium nodosum (strain ATCC 35602 / DSM 5306 / Rt17-B1): fhs, Formate--tetrahydrofolate ligase (A7HLZ4; by sequence model)
- Finegoldia magna (strain ATCC 29328 / DSM 20472 / WAL 2508) (Peptostreptococcus magnus): fhs, Formate--tetrahydrofolate ligase (B0S0G1; by sequence model)
- Fusobacterium nucleatum subsp. nucleatum (strain ATCC 25586 / DSM 15643 / BCRC 10681 / CIP 101130 / JCM 8532 / KCTC 2640 / LMG 13131 / VPI 4355): fhs, Formate--tetrahydrofolate ligase (Q8RHF4; by sequence model)
- Gillisella ampelina (strain ATCC BAA-846 / DSM 112012 / S4) (Agrobacterium vitis): fhs, Formate--tetrahydrofolate ligase (B9JZN5; by sequence model)
- Granulibacter bethesdensis (strain ATCC BAA-1260 / CGDNIH1): fhs, Formate--tetrahydrofolate ligase (Q0BW57; by sequence model)
- Haemophilus ducreyi (strain 35000HP / ATCC 700724): fhs, Formate--tetrahydrofolate ligase (Q7VLW6; by sequence model)
- Haloarcula marismortui (strain ATCC 43049 / DSM 3752 / JCM 8966 / VKM B-1809) (Halobacterium marismortui): fhs, Formate--tetrahydrofolate ligase (Q5V5Y2; by sequence model)
- Haloquadratum walsbyi (strain DSM 16790 / HBSQ001): fhs, Formate--tetrahydrofolate ligase (Q18JB5; by sequence model)
- Halothermothrix orenii (strain H 168 / OCM 544 / DSM 9562): fhs, Formate--tetrahydrofolate ligase (B8D067; by sequence model)
- Heliobacterium modesticaldum (strain ATCC 51547 / Ice1): fhs, Formate--tetrahydrofolate ligase (B0TBP1; by sequence model)
- Herpetosiphon aurantiacus (strain ATCC 23779 / DSM 785 / 114-95): fhs, Formate--tetrahydrofolate ligase (A9B4H8; by sequence model)
- Hyphomonas neptunium (strain ATCC 15444): fhs, Formate--tetrahydrofolate ligase (Q0BX04; by sequence model)
- Jannaschia sp. (strain CCS1): fhs, Formate--tetrahydrofolate ligase (Q28TR4; by sequence model)
- Kosmotoga olearia (strain ATCC BAA-1733 / DSM 21960 / TBF 19.5.1): fhs, Formate--tetrahydrofolate ligase (C5CI89; by sequence model)
- Lachnoclostridium phytofermentans (strain ATCC 700394 / DSM 18823 / ISDg) (Clostridium phytofermentans): fhs, Formate--tetrahydrofolate ligase (A9KNJ5; by sequence model)
- Lachnospira eligens (strain ATCC 27750 / DSM 3376 / VPI C15-48 / C15-B4) (Eubacterium eligens): fhs, Formate--tetrahydrofolate ligase (C4Z1V6; by sequence model)
- Lacticaseibacillus casei (strain BL23) (Lactobacillus casei): fhs, Formate--tetrahydrofolate ligase (B3WEG3; by sequence model)
- Lacticaseibacillus paracasei (strain ATCC 334 / BCRC 17002 / CCUG 31169 / CIP 107868 / KCTC 3260 / NRRL B-441) (Lactobacillus paracasei): fhs, Formate--tetrahydrofolate ligase (Q038Y4; by sequence model)
- Lactiplantibacillus plantarum (strain ATCC BAA-793 / NCIMB 8826 / WCFS1) (Lactobacillus plantarum): fhs, Formate--tetrahydrofolate ligase (Q88W76; by sequence model)
- Lactobacillus acidophilus (strain ATCC 700396 / NCK56 / N2 / NCFM): fhs2, Formate--tetrahydrofolate ligase 2 (Q5FIU5; by sequence model); fhs1, Formate--tetrahydrofolate ligase 1 (Q5FJY2; by sequence model)
- Lactobacillus delbrueckii subsp. bulgaricus (strain ATCC 11842 / DSM 20081 / BCRC 10696 / JCM 1002 / NBRC 13953 / NCIMB 11778 / NCTC 12712 / WDCM 00102 / Lb 14): fhs, Formate--tetrahydrofolate ligase (Q1GA94; by sequence model)
- Lactobacillus delbrueckii subsp. bulgaricus (strain ATCC BAA-365 / Lb-18): fhs, Formate--tetrahydrofolate ligase (Q04AM0; by sequence model)
- Lactobacillus gasseri (strain ATCC 33323 / DSM 20243 / BCRC 14619 / CIP 102991 / JCM 1131 / KCTC 3163 / NCIMB 11718 / NCTC 13722 / AM63): fhs, Formate--tetrahydrofolate ligase (Q043I0; by sequence model)
- Lactobacillus johnsonii (strain CNCM I-12250 / La1 / NCC 533): fhs, Formate--tetrahydrofolate ligase (Q74JC1; by sequence model)
- Lactococcus lactis subsp. cremoris (strain MG1363): fhs, Formate--tetrahydrofolate ligase (A2RLK1; by sequence model)
- Lactococcus lactis subsp. cremoris (strain SK11): fhs, Formate--tetrahydrofolate ligase (Q02ZS7; by sequence model)
- Lactococcus lactis subsp. lactis (strain IL1403) (Streptococcus lactis): fhs, Formate--tetrahydrofolate ligase (Q9CH07; by sequence model)
- Latilactobacillus sakei subsp. sakei (strain 23K) (Lactobacillus sakei subsp. sakei): fhs, Formate--tetrahydrofolate ligase (Q38X32; by sequence model)
- Lawsonia intracellularis (strain PHE/MN1-00): fhs, Formate--tetrahydrofolate ligase (Q1MPZ9; by sequence model)
- Leuconostoc citreum (strain KM20): fhs, Formate--tetrahydrofolate ligase (B1MY45; by sequence model)
- Leuconostoc mesenteroides subsp. mesenteroides (strain ATCC 8293 / DSM 20343 / BCRC 11652 / CCM 1803 / JCM 6124 / NCDO 523 / NBRC 100496 / NCIMB 8023 / NCTC 12954 / NRRL B-1118 / 37Y): fhs, Formate--tetrahydrofolate ligase (Q03YB1; by sequence model)
- Levilactobacillus brevis (strain ATCC 367 / BCRC 12310 / CIP 105137 / JCM 1170 / LMG 11437 / NCIMB 947 / NCTC 947) (Lactobacillus brevis): fhs, Formate--tetrahydrofolate ligase (Q03S45; by sequence model)
- Ligilactobacillus salivarius (strain UCC118) (Lactobacillus salivarius): fhs, Formate--tetrahydrofolate ligase (Q1WTW0; by sequence model)
- Limosilactobacillus fermentum (strain NBRC 3956 / LMG 18251) (Lactobacillus fermentum): fhs, Formate--tetrahydrofolate ligase (B2GF64; by sequence model)
- Limosilactobacillus reuteri (strain DSM 20016) (Lactobacillus reuteri): fhs, Formate--tetrahydrofolate ligase (A5VHS9; by sequence model)
- Limosilactobacillus reuteri subsp. reuteri (strain JCM 1112) (Lactobacillus reuteri): fhs, Formate--tetrahydrofolate ligase (B2G5A9; by sequence model)
- Listeria innocua serovar 6a (strain ATCC BAA-680 / CLIP 11262): fhs, Formate--tetrahydrofolate ligase (Q92AD2; by sequence model)
- Listeria monocytogenes serotype 4a (strain HCC23): fhs, Formate--tetrahydrofolate ligase (B8DDM6; by sequence model)
- Listeria monocytogenes serotype 4b (strain CLIP80459): fhs, Formate--tetrahydrofolate ligase (C1KWH6; by sequence model)
- Listeria monocytogenes serotype 4b (strain F2365): fhs, Formate--tetrahydrofolate ligase (Q71YD9; by sequence model)
- Listeria monocytogenes serovar 1/2a (strain ATCC BAA-679 / EGD-e): fhs, Formate--tetrahydrofolate ligase (Q8Y624; by sequence model)
- Listeria welshimeri serovar 6b (strain ATCC 35897 / DSM 20650 / CCUG 15529 / CIP 8149 / NCTC 11857 / SLCC 5334 / V8): fhs, Formate--tetrahydrofolate ligase (A0AJY2; by sequence model)
- Malacoplasma penetrans (strain HF-2) (Mycoplasma penetrans): fhs, Formate--tetrahydrofolate ligase (Q8EUQ1; by sequence model)
- Maricaulis maris (strain MCS10) (Caulobacter maris): fhs, Formate--tetrahydrofolate ligase (Q0APT3; by sequence model)
- Mesorhizobium japonicum (strain LMG 29417 / CECT 9101 / MAFF 303099) (Mesorhizobium loti (strain MAFF 303099)): fhs, Formate--tetrahydrofolate ligase (Q98HQ4; by sequence model)
- Methanocorpusculum labreanum (strain ATCC 43576 / DSM 4855 / Z): fhs, Formate--tetrahydrofolate ligase (A2SS72; by sequence model)
- Methylibium petroleiphilum (strain ATCC BAA-1232 / LMG 22953 / PM1): fhs, Formate--tetrahydrofolate ligase (A2SKX8; by sequence model)
- Methylobacillus flagellatus (strain ATCC 51484 / DSM 6875 / VKM B-1610 / KT): fhs, Formate--tetrahydrofolate ligase (Q1GZ16; by sequence model)
- Methylobacterium nodulans (strain LMG 21967 / CNCM I-2342 / ORS 2060): fhs, Formate--tetrahydrofolate ligase (B8IBS4; by sequence model)
